Organism: Gloeobacter violaceus (strain ATCC 29082 / PCC 7421)

Sub-pathway: malonyl-CoA from acetyl-CoA
Step 1 of 1: Acetyl-coenzyme A carboxylase carboxyl transferase subunit alpha, gene accA (gll2864), UniProt Q7NCW2, EC 2.1.3.15
  N(6)-carboxybiotinyl-L-lysyl-[protein] + acetyl-CoA = N(6)-biotinyl-L-lysyl-[protein] + malonyl-CoA [RHEA:54728]
  Location: Cytoplasm
  Evidence for the pathway: by sequence model
Step 1 of 1: Acetyl-coenzyme A carboxylase carboxyl transferase subunit beta, gene accD (glr1605), UniProt Q7NK73, EC 2.1.3.15
  N(6)-carboxybiotinyl-L-lysyl-[protein] + acetyl-CoA = N(6)-biotinyl-L-lysyl-[protein] + malonyl-CoA [RHEA:54728]
  Cofactors: Zn(2+)
  Location: Cytoplasm
  Function: Component of the acetyl coenzyme A carboxylase (ACC) complex. Biotin carboxylase (BC) catalyzes the carboxylation of biotin on its carrier protein (BCCP) and then the CO(2) group is transferred by the transcarboxylase to acetyl-CoA to form malonyl-CoA.
  Evidence for the pathway: by sequence model

Pathway: malonyl-CoA biosynthesis (lipid metabolism) in Gloeobacter violaceus (strain ATCC 29082 / PCC 7421).
